Gold Sodium Thiomalate
Mus musculus, Comparative Toxicogenomics Database, MeSH D006052

Gold Sodium Thiomalate results in decreased activity of protein:
- Fbl (PMID 19077085)

Interactions in context:
- CD28 protein affects the reaction [Gold Sodium Thiomalate results in decreased activity of FBL protein] (PMID 19077085)
- CD28 protein affects the susceptibility to Gold Sodium Thiomalate (PMID 19077085)
- Gold Sodium Thiomalate inhibits the reaction [Lipopolysaccharides results in increased activity of CHUK protein] (PMID 10820281)
- IFNG protein affects the reaction [Gold Sodium Thiomalate results in decreased activity of FBL protein] (PMID 19077085)
- IL4 protein affects the reaction [Gold Sodium Thiomalate results in decreased activity of FBL protein] (PMID 19077085)
- IL6 protein affects the reaction [Gold Sodium Thiomalate results in decreased activity of FBL protein] (PMID 19077085)
- IFNG protein affects the susceptibility to Gold Sodium Thiomalate (PMID 19077085)
- Gold Sodium Thiomalate inhibits the reaction [Lipopolysaccharides results in increased activity of IKBKB protein] (PMID 10820281)
- IL4 protein affects the susceptibility to Gold Sodium Thiomalate (PMID 19077085)
- IL6 protein affects the susceptibility to Gold Sodium Thiomalate (PMID 19077085)
- Gold Sodium Thiomalate inhibits the reaction [Lipopolysaccharides results in increased expression of MIR99B mRNA] (PMID 33109608)
- Gold Sodium Thiomalate inhibits the reaction [Lipopolysaccharides results in increased phosphorylation of RELA protein] (PMID 33109608)
- Gold Sodium Thiomalate inhibits the reaction [TXNRD1 protein affects the metabolism of Dithionitrobenzoic Acid] (PMID 17229725)
